EC 3.1.1.11: pectinesterase (BRENDA) (part 3 of 14)
Reaction: Pectin + n H2O = n methanol + pectate

Natural substrates and products (continued):
- pectin + H2O -> methanol + pectate (involved in the regulation of the cell wall rigidity, key role in process of fruit ripening); Aspergillus aculeatus, Citrus sinensis, Psidium guajava, Capsicum annuum, Actinidia chinensis, Diospyros kaki, Daucus carota, Fragaria x ananassa, Musa acuminata, Solanum lycopersicum, Ficus pumila var. awkeotsang, Phaseolus vulgaris, Capsicum frutescens [Dirix 2005, Ingallinera 2005, Duvetter 2005, Leite 2005, Castro 2004, Ciardiello 2004, Ly-Nguyen 2004, Cameron 2005, Terefe 2005, Peng 2005, Anthon 2006, Do Amaral 2005, Arancibia 2006]
- pectin + H2O -> methanol + pectate (low-temperature blanching of vegetables activates PME, which demethylates cell wall pectins and improves tissue firmness); Phaseolus vulgaris, Solanum lycopersicum [Anthon 2006]
- pectin + H2O -> methanol + pectate (ripe var. Easy Pick fruit is characterized by pectin ultradegradation and easy fruit detachment from the calyx, while pectin depolymerization and dissolution in ripe var. Hard Pick fruit is limited, PME activity in vivo is detected only in fruit of the Easy Pick line and is associated with decreased pectin methylesterification, some PME isozymes are apparently inactive in vivo, particularly in green fruit and throughout ripening in the Hard Pick line, limiting polygalacturonase-mediated pectin depolymerization which results in moderately difficult fruit separation from the calyx); Capsicum frutescens [Arancibia 2006]
- pectin + H2O -> methanol + pectate (the enzyme catalyses the essential first step in bacterial invasion of plant tissues); Dickeya chrysanthemi [Fries 2007]
- pectin + H2O -> methanol + pectate (the enzyme catalyzes the hydrolysis of methylester groups from the galacturonic acid residues of homogalacturonan chains, the major component of pectin); Dickeya chrysanthemi [Mercadante 2013]
- pectin + H2O -> methanol + pectate (the enzyme is responsible for the demethylation of galacturonyl residues in high-molecular weight pectin and play s an important role in cell wall metabolism, role of PMEU1 in fruit ripening, overview); Solanum lycopersicum [Phan 2007]
- pectin + n H2O -> n methanol + pectate; Acetivibrio thermocellus, Acetivibrio thermocellus DSM 1237, Acetivibrio thermocellus NBRC 103400, Acetivibrio thermocellus ATCC 27405, Acetivibrio thermocellus VPI 7372, Acetivibrio thermocellus NCIMB 10682, Acetivibrio thermocellus NRRL B-4536, Arabidopsis thaliana, Arabidopsis thaliana Col-0, Psidium guajava, Citrus sinensis, Sphenophorus levis, Botrytis cinerea, Botrytis cinerea B05.10, Aspergillus niger, Aspergillus niger ZJ5, Carica papaya, Prunus armeniaca, Oryza sativa, Solanum lycopersicum, Xanthomonas oryzae pv. oryzae, Xanthomonas oryzae pv. oryzae KACC10331, Xanthomonas oryzae pv. oryzae KXO85, Xanthomonas oryzae pv. oryzae BXO43 [Rajulapati 2018, Yan 2018, Garcia-Betanzos 2017, Torres 2016, Habrylo 2018, L'Enfant 2015, Kent 2016, Senechal 2017, Zhang 2018, Guenin 2017, Kotnala 2018, Uenal 2015, Jeong 2015, Nguyen 2017, Rajulapati 2017, Levesque-Tremblay 2015, Jeong 2018, Wu 2017, Tayi 2016]

Substrates and products:
- enzyme immobilized on CNBr-Sepharose 4B show about 11.5% of the activity of the free enzyme; Aspergillus foetidus [Markovic 1985a]
- enzyme immobilized on polyethylene terephthalate shows 23.1% of the activity of the free enzyme; Aspergillus foetidus [Markovic 1985a]
- generally PMEs from fungal have broad substrate specificity because the methyl groups on pectin are attacked by these enzymes in a random manner. Enzyme PME-ZJ5A shows significant potential for increasing the clarity of pineapple juice; Aspergillus niger, Aspergillus niger ZJ5 [Zhang 2018]
- immobilized enzymes show about 7.5% of the activity of the free enzyme; Solanum lycopersicum [Markovic 1985a]
- lack of processivity by isozyme Ani-PME2, overview; Aspergillus niger [Kent 2016]
- mature PMEs presumably have different modes of action, depending on the environmental conditions such as pH, the initial degree of demethylesterification of pectins, and the presence of cation, overview; Arabidopsis thaliana [Chen 2007]
- role of enzyme in juice clarification; Citrus sinensis [Koerner 1980, Versteeg 1979]
- substrate specificity of CtPME is analysed against various pectic substrates (1%, w/v), viz. Citrus pectin of varying degrees of methyl esterification (85, 75-50 and 25%), apple pectin and poly galacturonic acid (PGA) from Citrus fruit, pectic galactan from potato and lupin, rhamnogalacturonan from soybean (RGS) and potato (RGP), overview; Acetivibrio thermocellus, Acetivibrio thermocellus ATCC 27405 [Rajulapati 2017]
- substrate specificity, overview; Dickeya chrysanthemi [Fries 2007]
- substrate specificity, overview. Homogalacturonan substrates are HG96B20, HG96B39 HG96B56, HG96B69, HG96B82, HG96P14, HG96P36, HG96P56, HG96P64, and HG96P75. Spectrometric quantification; Citrus sinensis, Arabidopsis thaliana, Botrytis cinerea, Botrytis cinerea B05.10 [L'Enfant 2015]
- the enzyme is active on pectin substrates with degree of methylesterification (DM): sugar beet pectin (DM 42%) apple pectin (DM 70-75%), and citrus pectin (DM 20-34%, 55-70%, and over 85%), but not on polygalacturonic acid; Sphenophorus levis [Habrylo 2018]
- the immobilized enzyme, unlike the free pectin esterase, does not act on pectin showing a higher esterification degree; Solanum lycopersicum, Aspergillus foetidus [Markovic 1985a]
- the increase in the calcium sensitivity of the PME-treated pectin indicates a blockwise mode of action, pectin treated with papaya PME is precipitated by CaCl2; Carica papaya [Kotnala 2018]
- the overall PME activity greatly decreases with a pectic substrate with a degree of methylation of 60%; Arabidopsis thaliana [Guenin 2011]
- the pectinmethylesterase catalyzes pectin de-esterification accelerates by increasing pressure up to 200 MPa in presence of tomato polygalacturonase; Solanum lycopersicum [Verlent 2007]
- 4-nitrophenyl acetate + H2O -> 4-nitrophenol + acetate; Glycine max, Phelipanche aegyptiaca [Moustacas 1986, Nun 1996, Moustacas 1991]
- anhydrogalacturonate + H2O -> ?; Dickeya chrysanthemi, Dickeya chrysanthemi B374 [Pitkänen 1992]
- citrus pectin + H2O -> methanol + citrus pectate; Citrus sinensis, Linum usitatissimum [Savary 2002, Al-Qsous 2004]
- citrus pectin + H2O -> methanol + citrus pectate (highest activity with pectin with an esterification degree of 50%); Dickeya chrysanthemi, Dickeya chrysanthemi 3937 [Laurent 2000]
- citrus pectin + H2O -> methanol + pectate; Linum usitatissimum, Penicillium oxalicum, Penicillium oxalicum SX6 [Al-Qsous 2004, Tu 2014]
- citrus pectin + H2O -> methanol + pectate (hydrolyzes pectin from citrus and sugar beet); Citrus sinensis [Lee 2008]
- cyano-acetate + H2O -> ?; Solanum lycopersicum, Citrus sp., Cuscuta pentagona, Castilleja indivisa [Lewis 2008]
- high methoxyl pectin + H2O -> ?; Citrus sinensis [Lee 2008]
- homogalacturonan + H2O -> ?; Citrus sinensis [Luzio 2008]
- homogalacturonan + H2O -> ? (PME removes methyl ester groups from homogalacturonan, overview); Populus tremula x Populus tremuloides [Siedlecka 2008]
- homogalacturonan + H2O -> ? (different homogalacturonan substrates, best at pH 4.0-6.0 for enzyme BcPME); Citrus sinensis, Arabidopsis thaliana, Botrytis cinerea, Botrytis cinerea B05.10 [L'Enfant 2015]
- homogalacturonan + n H2O -> ?; Pisum sativum [Willats 2001]
- homogalaturonan + H2O -> ?; Aspergillus niger [Kent 2016]
- methyl pectate + H2O -> ? (high molecular weight methyl pectate); Athelia rolfsii [Yoshihara 1977]
- methyl-esterfied oligogalacturonides + H2O -> ? (C6- and C1-substituted. De-esterification proceeds via a specific pattern, depending on the degree of polymerization. Initially, a first methyl ester of the oligomer is hydrolysed, resulting in one free carboxyl group. Subsequently this first product is preferred as a substrate and is de-esterified for a second time. This product is then accumulated and hereafter de-esterified further to the final product. The saturated hexamer is an exception to this: three methyl esters are removed very rapidly instead of two methyl esters.); Aspergillus niger [van Alebeek 2003]
- methylated oligogalacturonides + H2O -> ?; Dickeya chrysanthemi [Shevchik 1996]
- pectin + H2O -> ?; Prunus armeniaca, Dickeya chrysanthemi, Citrus sinensis, Aspergillus sp. [Karakus 2008, Bruhn 2009]
- pectin + H2O -> methanol + pectate; Phytophthora infestans, Solanum lycopersicum, Aureobasidium pullulans, Glycine max, Aspergillus foetidus, Aspergillus niger, Aspergillus niger 71, Trichoderma reesei, Trichoderma reesei QM9414, Aspergillus oryzae, Aspergillus oryzae A-3, Citrus sinensis, Phaseolus vulgaris, Vicia faba, Triticum aestivum, Hordeum vulgare, Penicillium chrysogenum, Solanum tuberosum, Nicotiana tabacum, Avena sativa, Prunus avium, Corynebacterium sp., Medicago sativa, Daucus carota, Cucumis sativus, Capsicum annuum, Kluyveromyces marxianus, Torulopsis candida, Helianthus tuberosus, Raphanus sativus, Secale cereale, Brassica oleracea, Allium cepa, Citrus x paradisi, Persea americana, Sclerotinia sclerotiorum, Syringa vulgaris, Malus sp., Colletotrichum gloeosporioides, Trichoderma viride, Erwinia sp., Penicillium sp., Fusarium oxysporum, Aspergillus japonicus, Carica papaya, Acrocylindrium sp., Theobroma cacao, Curvularia lunata, Clostridium multifermentans, Prunus armeniaca, Prunus persica, Prunus sp., Ralstonia solanacearum, Citrus limon, Fusarium sambucinum, Botrytis cinerea, Trichothecium roseum, Musa acuminata, cranberry, Ribes sp., Vitis sp., Psidium guajava, Citrus aurantiifolia, Citrus nobilis, Pyrus communis, Diospyros sp., Rubus idaeus, Fragaria sp., Clostridium aurantibutyricum, Xanthomonas citri pv. malvacearum, Alternaria humicola, Aspergillus carbonarius, Neofusicoccum ribis, Paecilomyces fulvus, Oculimacula yallundae, Chaetomium globosum, Colletotrichum trifolii, Coniella diplodiella, Athelia rolfsii, Lasiodiplodia theobromae, Epicoccum nigrum, Fusarium sp., Gilbertella persicaria, Macrosporium cladosporioides, Monilinia fructicola, Nigrospora sphaerica, Oospora sp., Gaeumannomyces graminis, Pellicularia filamentosa, Alternaria infectoria, Physalospora sp., Physalospora obtusa, Gymnoascus dankaliensis, Thanatephorus cucumeris, Sclerotinia libertiana, Stemphylium botryosum, Citrus reticulata, Citrus natsudaidai, Linum usitatissimum, Phelipanche aegyptiaca, Sitophilus oryzae, Aspergillus oryzae KBN616, Dickeya chrysanthemi, Dickeya chrysanthemi B374, Saccharomyces cerevisiae, Fragaria x ananassa, Arabidopsis thaliana, Aspergillus aculeatus, Ficus pumila var. awkeotsang, Capsicum frutescens, Lilium formosanum, Dianthus caryophyllus, Oryza sativa, Populus trichocarpa, Aspergillus pseudoglaucus, Citrus bergamia, Aspergillus sp., Nicotiana benthamiana, Citrus sp., Cuscuta pentagona, Castilleja indivisa, Vitis vinifera, Actinidia deliciosa, Daucus carota subsp. sativus, Olea europaea, Phytophthora capsici, Phytophthora capsici SD33, Solanum phureja, Xanthomonas campestris pv. campestris [Foerster 1988, Markovic 1986, Manachini 1988, Moustacas 1986, Markovic 1985a, Lobarzewski 1985, Markovic 1985b, Foerster 1985, Lim 1983, Ueda 1982, Koerner 1980, Versteeg 1979, Yoshihara 1977, Markovic 1974, Manabe 1973, Kimura 1973, Gaffe 1992, Warrilow 1994, Gaffe 1997, Nun 1996, Shen 1999, Giovane 1996, Kitamoto 1999, Heikinheimo 1991, Laats 1997]
- pectin + H2O -> methanol + pectate; further papers [Gainvors 1994, Cameron 1996, Markovic 1992, Pitkänen 1992, Lim 1993, Moustacas 1991, Nari 1991, Shevchik 1996, Rillo 1992, Ly Nguyen 2002, Tian 2006, Duvetter 2005, Peng 2005, Anthon 2006, Arancibia 2006, Di Matteo 2005, Bosch 2005, Saher 2005, Chen 2007, Phan 2007, Pelloux 2007, De-la-Pena 2008, Arotupin 2008, Cameron 2008, Luzio 2008]

References:
[Foerster 1988] Foerster, H. Pectinesterases from Phytophthora infestans (1988), Methods Enzymol., 161, 355-361.
[Markovic 1986] Markovic, O.; Jörnvall, H. Pectinesterase. The primary structure of the tomato enzyme (1986), Eur. J. Biochem., 158, 455-462.
[Manachini 1988] Manachini, P.L.; Parini, C.; Fortina, M.G. Pectic enzymes from Aureobasidium pullulans LV 10 (1988), Enzyme Microb. Technol., 10, 682-685.
[Moustacas 1986] Moustacas, A.M.; Nari, J.; Diamantidis, G.; Noat, C.; Crasnier, M Electrostatic effects and the dynamics of enzyme reactions at the surface of plant cells. 2. The role of pectin methyl esterase in the modulation of electrostatic effects in soybean cell walls (1986), Eur. J. Biochem., 155, 191-197.
[Markovic 1985a] Markovic, O.; Machova, E. Immobilization of pectin esterase from tomatoes and Aspergillus foetidus on various supports (1985), Collect. Czech. Chem. Commun., 50, 2021-2027.
[Lobarzewski 1985] Lobarzewski, J.; Fiedurek, J.; Ginalska, G.; Wolski, T. New matrices for the purification of pectinases by affinity chromatography (1985), Biochem. Biophys. Res. Commun., 131, 666-674.
[Markovic 1985b] Markovic, O.; Slezarik, A.; Labudova, I. Purification and characterization of pectinesterase and polygalacturonase from Trichoderma reesei (1985), FEMS Microbiol. Lett., 27, 267-271.
[Foerster 1985] Foerster, H.; Rasched, I. Purification and characterization of extracellular pectinesterases from Phytophtora infestans (1985), Plant Physiol., 77, 109-112.
[Lim 1983] Lim, J.Y.; Fujio, Y.; Ueda, S. Purification and characterization of pectinesterase and pectin lyase from Aspergillus oryzae A-3 (1983), J. Appl. Biochem., 5, 91-98.
[Ueda 1982] Ueda, S.; Fujio, Y.; Lim, H.Y. Production and some properties of pectic enzymes from Aspergillus oryzae A-3 (1982), J. Appl. Biochem., 4, 524-532.
[Koerner 1980] Koerner, B.; Zimmermann, G.; Berk, Z. Orange pectinesterase: purification, properties, and effect on cloud stability (1980), J. Food Sci., 45, 1203-1206.
[Versteeg 1979] Versteeg, C. Pectinesterases from the orange fruit - their purification, general characteristics and juice cloud destabilizating properties (1979), Agric. Res. Rep. (Versl. Landbouwkd. Onderz.), 892, 1-109.
[Yoshihara 1977] Yoshihara, O.; Matsuo, T.; Kaji, A. Purification and properties of acid pectinesterase from Corticium rolfsii (1977), Agric. Biol. Chem., 41, 2335-2341.
[Markovic 1974] Markovic, O. Tomato pectin esterase - characterization of one of its multiple forms (1974), Collect. Czech. Chem. Commun., 39, 908-913.
[Manabe 1973] Manabe, M. Purification and properties of Citrus natsudaidai pectinesterase (1973), Agric. Biol. Chem., 37, 1487-1491.
[Kimura 1973] Kimura, H.; Uchino, F.; Mizushima, S. Purification and properties of pectinesterase from Acrocylindrium (1973), Agric. Biol. Chem., 37, 1209-1210.
[Gaffe 1992] Gaffe, J.; Morvan, C.; Jauneau, A.; Demarty, M. Partial purification of flax cell wall pectin methylesterase (1992), Phytochemistry, 31, 761-765.
[Warrilow 1994] Warrilow, A.G.S.; Turner, R.J.; Jones, M.G. A novel form of pectinesterase in tomato (1994), Phytochemistry, 35, 863-868.
[Gaffe 1997] Gaffe, J.; Tiznado, M.E.; Handa, A.K. Characterization and functional expression of a ubiquitously expressed tomato pectin methylesterase (1997), Plant Physiol., 114, 1547-1556.
[Nun 1996] Nun, N.B.; Ben-Hod, G.; Lavi, E.; Mayer, A.M. Purification of pectin methylesterase from Orobanche aegyptiaca (1996), Phytochemistry, 41, 403-406.
[Shen 1999] Shen, Z.; Manning, G.; Reese, J.C.; Reeck, G.R. Pectin methylesterase from the rice weevil, Sitophilus oryzae (L.) (Coleoptera: curculionidae): purification and characterization (1999), Insect Biochem. Mol. Biol., 29, 209-214.
[Giovane 1996] Giovane, A.; Laratta, B.; Loiudice, R.; Quagliuolo, L.; Castaldo, D.; Servillo, L. Determination of residual pectin methylesterase activity in food products (1996), Biotechnol. Appl. Biochem., 23, 181-184.
[Kitamoto 1999] Kitamoto, N.; Okada, H.; Yoshino, S.; Ohmiya, K.; Tsukagoshi, N. Pectin methylesterase gene (pmeA) from Aspergillus oryzae KBN616: its sequence analysis and overexpression, and characterization of the gene product (1999), Biosci. Biotechnol. Biochem., 63, 120-124.
[Heikinheimo 1991] Heikinheimo, R.; Hemilä, H.; Pakkanen, R.; Palva, I. Production of pectin methylesterase from Erwinia chrysanthemi B374 in Bacillus subtilis (1991), Appl. Microbiol. Biotechnol., 35, 51-55.
[Laats 1997] Laats, M.M.; Grosdenis, F.; Recourt, K.; Voragen, A.G.J.; Wichers, H.J. Partial purfication and characterization of pectin methylesterase from green beans (Phaseolus vulgaris L.). (1997), J. Agric. Food Chem., 45, 572-577.
[Gainvors 1994] Gainvors, A.; Frezier, V.; Lemaresquier, H.; Lequart, C.; Aigle, M.; Belarbi, A. Detection of polygalacturonase, pectin-lyase and pectin-esterase activities in a Saccharomyces cerevisiae strain (1994), Yeast, 10, 1311-1319.
[Cameron 1996] Cameron, R.G.; Grohmann, K. Purification and characterization of a thermally tolerant pectin methylesterase from a commercial Valencia fresh frozen orange juice. (1996), J. Agric. Food Chem., 44, 458-462.
[Markovic 1992] Markovic, O.; Jörnvall, H. Disulfide bridges in tomato pectinesterase: variations from pectinesterases of other species; conservation of possible active site segments (1992), Protein Sci., 1, 1288-1292.
[Pitkänen 1992] Pitkänen, K.; Heikinheimo, R.; Pakkanen, R. Purification and characterization of Erwinia chrysanthemi B374 pectin methylesterase produced by Bacillus subtilis (1992), Enzyme Microb. Technol., 14, 832-836.
[Lim 1993] Lim, Y.M.; Chung, M.C.M. Isolation and characterization of pectin methylesterase from papaya (1993), Arch. Biochem. Biophys., 307, 15-20.
[Moustacas 1991] Moustacas, A.M.; Nari, J.; Borel, M.; Noat, G.; Ricard, J. Pectin methylesterase, metal ions and plant cell-wall extension. The role of metal ions in plant cell-wall extension (1991), Biochem. J., 279, 351-354.
[Nari 1991] Nari, J.; Noat, G.; Ricard, J. Pectin methylesterase, metal ions and plant cell-wall extension. Hydrolysis of pectin by plant cell-wall methylesterase (1991), Biochem. J., 279, 343-350.
[Shevchik 1996] Shevchik, V.E.; Condemine, G.; Hugouvieux-Cotte-Pattat, N.; Robert-Baudouy, J. Characterization of pectin methylesterase B, an outer membrane lipoprotein of Erwinia chrysanthemi 3937 (1996), Mol. Microbiol., 19, 455-466.
[Rillo 1992] Rillo, L.; Castaldo, D.; Giovane, A.; Servillo, L.; Balestrieri, G.; Quagliuolo, L. Purification and properties of pectin methylesterase from mandarin orange fruit. (1992), J. Agric. Food Chem., 40, 591-593.
[van Alebeek 2003] van Alebeek, G.J.; van Scherpenzeel, K.; Beldman, G.; Schols, H.A.; Voragen, A.G. Partially esterified oligogalacturonides are the preferred substrates for pectin methylesterase of Aspergillus niger (2003), Biochem. J., 372, 211-218.
[Ly Nguyen 2002] Ly Nguyen, B.; Van Loey, A.; Fachin, D.; Verlent, I.; Indrawati; Hendrickx, M.; Hendrickx, I.M. Purification, characterization, thermal, and high-pressure inactivation of pectin methylesterase from bananas (cv Cavendish) (2002), Biotechnol. Bioeng., 78, 683-691.
[Laurent 2000] Laurent, F.; Kotoujansky, A.; Bertheau, Y. Overproduction in Escherichia coli of the pectin methylesterase A from Erwinia chrysanthemi 3937: one-step purification, biochemical characterization, and production of polyclonal antibodies (2000), Can. J. Microbiol., 46, 474-480.
[Savary 2002] Savary, B.J.; Hotchkiss, A.T.; Cameron, R.G. Characterization of a salt-independent pectin methylesterase purified from valencia orange peel (2002), J. Agric. Food Chem., 50, 3553-3558.
[Willats 2001] Willats, W.G.; Orfila, C.; Limberg, G.; Buchholt, H.C.; van Alebeek, G.J.; Voragen, A.G.; Marcus, S.E.; Christensen, T.M.; Mikkelsen, J.D.; Murray, B.S.; Knox, J.P. Modulation of the degree and pattern of methyl-esterification of pectic homogalacturonan in plant cell walls. Implications for pectin methyl esterase action, matrix properties, and cell adhesion (2001), J. Biol. Chem., 276, 19404-19413.
[Al-Qsous 2004] Al-Qsous, S.; Carpentier, E.; Klein-Eude, D.; Burel, C.; Mareck, A.; Dauchel, H.; Gomord, V.; Balange, A.P. Identification and isolation of a pectin methylesterase isoform that could be involved in flax cell wall stiffening (2004), Planta, 2004, 369-378.
[Dirix 2005] Dirix, C.; Duvetter, T.; Loey, A.V.; Hendrickx, M.; Heremans, K. The in situ observation of the temperature and pressure stability of recombinant Aspergillus aculeatus pectin methylesterase with Fourier transform IR spectroscopy reveals an unusual pressure stability of beta-helices (2005), Biochem. J., 392, 565-571.
[Tian 2006] Tian, G.W.; Chen, M.H.; Zaltsman, A.; Citovsky, V. Pollen-specific pectin methylesterase involved in pollen tube growth (2006), Dev. Biol., 294, 83-91.
[Ingallinera 2005] Ingallinera, B.; Barbagallo, R.N.; Spagna, G.; Palmeri, R.; Todaro, A. Effects of thermal treatments on pectinesterase activity determined in blood oranges juices (2005), Enzyme Microb. Technol., 36, 258-263.
[Duvetter 2005] Duvetter, T.; Van Loey, A.; Smout, C.; Verlent, I.; Nguyen, B.L.; Hendrickx, M. Aspergillus aculeatus pectin methylesterase: study of the inactivation by temperature and pressure and the inhibition by pectin methylesterase inhibitor (2005), Enzyme Microb. Technol., 36, 385-390.
[Leite 2005] Leite, K.M.d.S.C.; Tadiotti, A.C.; Baldochi, D.; Oliveira, O.M.M.F. Partial purification, heat stability and kinetic characterization of the pectinmethylesterase from Brazilian guava, Paluma cultivars (2005), Food Chem., 94, 565-572.
[Castro 2004] Castro, S.M.; Van Loey, A.; Saraiva, J.A.; Smout, C.; Hendrickx, M. Activity and process stability of purified green pepper (Capsicum annuum) pectin methylesterase (2004), J. Agric. Food Chem., 52, 5724-5729.
[Ciardiello 2004] Ciardiello, M.A.; Tamburrini, M.; Tuppo, L.; Carratore, V.; Giovane, A.; Mattei, B.; Camardella, L. Pectin methylesterase from kiwi and kaki fruits: Purification, characterization, and role of pH in the enzyme regulation and interaction with the kiwi proteinaceous inhibitor (2004), J. Agric. Food Chem., 52, 7700-7703.
[Ly-Nguyen 2004] Ly-Nguyen, B.; Van Loey, A.M.; Smout, C.; Verlent, I.; Duvetter, T.; Hendrickx, M.E. Effect of intrinsic and extrinsic factors on the interaction of plant pectin methylesterase and its proteinaceous inhibitor from kiwi fruit (2004), J. Agric. Food Chem., 52, 8144-8150.
[Cameron 2005] Cameron, R.G.; Savary, B.J.; Hotchkiss, A.T.; Fishman, M.L. Isolation, characterization, and pectin-modifying properties of a thermally tolerant pectin methylesterase from Citrus sinensis var. Valencia (2005), J. Agric. Food Chem., 53, 2255-2260.
[Terefe 2005] Terefe, N.S.; Delele, M.A.; Van Loey, A.; Hendrickx, M. Effects of cryostabilizers, low temperature, and freezing on the kinetics of the pectin methylesterase-catalyzed de-esterification of pectin (2005), J. Agric. Food Chem., 53, 2282-2288.
[Peng 2005] Peng, C.C.; Hsiao, E.S.; Ding, J.L.; Tzen, J.T. Functional expression in pichia pastoris of an acidic pectin methylesterase from jelly fig (Ficus awkeotsang) (2005), J. Agric. Food Chem., 53, 5612-5616.
[Anthon 2006] Anthon, G.E.; Barrett, D.M. Characterization of the temperature activation of pectin methylesterase in green beans and tomatoes (2006), J. Agric. Food Chem., 54, 204-211.
[Do Amaral 2005] Do Amaral, S.H.; De Assis, S.A.; Oliveira, O.M.M.D.F. Partial purification and characterization of pectin methylesterase from orange (Citrus sinensis) CV. Pera-Rio (2005), J. Food Biochem., 29, 367-380.
[Arancibia 2006] Arancibia, R.A.; Motsenbocker, C.E. Pectin methylesterase activity in vivo differs from activity in vitro and enhances polygalacturonase-mediated pectin degradation in tabasco pepper (2006), J. Plant Physiol., 163, 488-496.
[Di Matteo 2005] Di Matteo, A.; Giovane, A.; Raiola, A.; Camardella, L.; Bonivento, D.; De Lorenzo, G.; Cervone, F.; Bellincampi, D.; Tsernoglou, D. Structural basis for the interaction between pectin methylesterase and a specific inhibitor protein (2005), Plant Cell, 17, 849-858.
[Bosch 2005] Bosch, M.; Cheung, A.Y.; Hepler, P.K. Pectin methylesterase, a regulator of pollen tube growth (2005), Plant Physiol., 138, 1334-1346.
[Saher 2005] Saher, S.; Piqueras, A.; Hellin, E.; Olmos, E. Pectin methyl esterases and pectins in normal and hyperhydric shoots of carnation cultured in vitro (2005), Plant Physiol. Biochem., 43, 155-159.
[Fries 2007] Fries, M.; Ihrig, J.; Brocklehurst, K.; Shevchik, V.E.; Pickersgill, R.W. Molecular basis of the activity of the phytopathogen pectin methylesterase (2007), EMBO J., 26, 3879-3887.
[Verlent 2007] Verlent, I.; Hendrickx, M.; Verbeyst, L.; Van Loey, A. Effect of temperature and pressure on the combined action of purified tomato pectinmethylesterase and polygalacturonase in presence of pectin (2007), Enzyme Microb. Technol., 40, 1141-1146.
[Chen 2007] Chen, L.; Ye, D. Roles of pectin methylesterases in pollen-tube growth (2007), J. Integr. Plant Biol., 49, 94-98.
[Phan 2007] Phan, T.D.; Bo, W.; West, G.; Lycett, G.W.; Tucker, G.A. Silencing of the major salt-dependent isoform of pectinesterase in tomato alters fruit softening (2007), Plant Physiol., 144, 1960-1967.
[Siedlecka 2008] Siedlecka, A.; Wiklund, S.; Peronne, M.A.; Micheli, F.; Lesniewska, J.; Sethson, I.; Edlund, U.; Richard, L.; Sundberg, B.; Mellerowicz, E.J. Pectin methyl esterase inhibits intrusive and symplastic cell growth in developing wood cells of Populus (2008), Plant Physiol., 146, 554-565.
[Pelloux 2007] Pelloux, J.; Rusterucci, C.; Mellerowicz, E.J. New insights into pectin methylesterase structure and function (2007), Trends Plant Sci., 12, 267-277.
[De-la-Pena 2008] De-la-Pena, C.; Badri, D.V.; Vivanco, J.M. Novel role for pectin methylesterase in Arabidopsis: A new function showing ribosome-inactivating protein (RIP) activity (2008), Biochim. Biophys. Acta, 1780, 773-783.
[Arotupin 2008] Arotupin, D.J.; Akinyosoye, F.A.; Onifade, A.K. Purification and characterization of pectin methylesterase from Aspergillus repens isolated from cultivated soil (2008), Afr. J. Biotechnol., 7, 1991-1998.
[Cameron 2008] Cameron, R.G.; Luzio, G.A.; Goodner, K.; Williams, M.A. Demethylation of a model homogalacturonan with a salt-independent pectin methylesterase from citrus: I. Effect of pH on demethylated block size, block number and enzyme mode of action (2008), Carbohydr. Polym., 71, 287-299.
[Luzio 2008] Luzio, G.A.; Cameron, R.G. Demethylation of a model homogalacturonan with the salt-independent pectin methylesterase from citrus. II. Structure--function analysis (2008), Carbohydr. Polym., 71, 300-309.
[Lee 2008] Lee, H.; Rivner, J.; Urbauer, J.L.; Garti, N.; Wicker, L. De-esterification pattern of Valencia orange pectinmethylesterases and characterization of modified pectins (2008), J. Sci. Food Agric., 88, 2102-2110.
[Lewis 2008] Lewis, K.C.; Selzer, T.; Shahar, C.; Udi, Y.; Tworowski, D.; Sagi, I. Inhibition of pectin methyl esterase activity by green tea catechins (2008), Phytochemistry, 69, 2586-2592.
[Karakus 2008] Karakus, E.; Ozler, A.; Pekyardimci, S. Noncovalent immobilization of pectinesterase (Prunus armeniaca L.) onto bentonite (2008), Artif. Cells Blood Substit. Immobil. Biotechnol., 36, 535-550.
[Bruhn 2009] Bruhn, D.; Mikkelsen, T.N.; Obro, J.; Willats, W.G.; Ambus, P. Effects of temperature, ultraviolet radiation and pectin methyl esterase on aerobic methane release from plant material (2009), Plant Biol., 11 Suppl 1, 43-48.
[Guenin 2011] Guenin, S.; Mareck, A.; Rayon, C.; Lamour, R.; Assoumou Ndong, Y.; Domon, J.M.; Senechal, F.; Fournet, F.; Jamet, E.; Canut, H.; Percoco, G.; Mouille, G.; Rolland, A.; Rusterucci, C.; Guerineau, F.; Van Wuytswinkel, O.; Gillet, F.; Driouich, A.; Lerouge, P.; Gutierrez, L.; Pelloux, J. Identification of pectin methylesterase 3 as a basic pectin methylesterase isoform involved in adventitious rooting in Arabidopsis thaliana (2011), New Phytol., 192, 114-126.
[Tu 2014] Tu, T.; Bai, Y.; Luo, H.; Ma, R.; Wang, Y.; Shi, P.; Yang, P.; Meng, K.; Yao, B. A novel bifunctional pectinase from Penicillium oxalicum SX6 with separate pectin methylesterase and polygalacturonase catalytic domains (2014), Appl. Microbiol. Biotechnol., 98, 5019-5028.
[Mercadante 2013] Mercadante, D.; Melton, L.D.; Jameson, G.B.; Williams, M.A.; De Simone, A. Substrate dynamics in enzyme action: rotations of monosaccharide subunits in the binding groove are essential for pectin methylesterase processivity (2013), Biophys. J., 104, 1731-1739.
[Rajulapati 2018] Rajulapati, V.; Sharma, K.; Dhillon, A.; Goyal, A. SAXS and homology modelling based structure characterization of pectin methylesterase a family 8 carbohydrate esterase from Clostridium thermocellum ATCC 27405 (2018), Arch. Biochem. Biophys., 641, 39-49 .
[Yan 2018] Yan, J.; He, H.; Fang, L.; Zhang, A. Pectin methylesterase31 positively regulates salt stress tolerance in Arabidopsis (2018), Biochem. Biophys. Res. Commun., 496, 497-501 .
[Garcia-Betanzos 2017] Garcia-Betanzos, C.I.; Hernandez-Sanchez, H.; Bernal-Couoh, T.F.; Quintanar-Guerrero, D.; Zambrano-Zaragoza, M.L. Physicochemical, total phenols and pectin methylesterase changes on quality maintenance on guava fruit (Psidium guajava L.) coated with candeuba wax solid lipid nanoparticles-xanthan gum (2017), Food Res. Int., 101, 218-227 .
[Torres 2016] Torres, E.F.; Gonzalez-M, G.; Klotz, B.; Rodrigo, D. Effects of high hydrostatic pressure and temperature increase on Escherichia coli spp. and pectin methyl esterase inactivation in orange juice (2016), Food Sci. Technol. Int., 22, 173-180 .
[Habrylo 2018] Habrylo, O.; Evangelista, D.E.; Castilho, P.V.; Pelloux, J.; Henrique-Silva, F. The pectinases from Sphenophorus levis Potential for biotechnological applications (2018), Int. J. Biol. Macromol., 112, 499-508 .
[L'Enfant 2015] L'Enfant, M.; Domon, J.M.; Rayon, C.; Desnos, T.; Ralet, M.C.; Bonnin, E.; Pelloux, J.; Pau-Roblot, C. Substrate specificity of plant and fungi pectin methylesterases identification of novel inhibitors of PMEs (2015), Int. J. Biol. Macromol., 81, 681-691 .
[Kent 2016] Kent, L.M.; Loo, T.S.; Melton, L.D.; Mercadante, D.; Williams, M.A.; Jameson, G.B. Structure and properties of a non-processive, salt-requiring, and acidophilic pectin methylesterase from Aspergillus niger provide insights into the key determinants of processivity control (2016), J. Biol. Chem., 291, 1289-1306 .
[Senechal 2017] Senechal, F.; Habrylo, O.; Hocq, L.; Domon, J.M.; Marcelo, P.; Lefebvre, V.; Pelloux, J.; Mercadante, D. Structural and dynamical characterization of the pH-dependence of the pectin methylesterase-pectin methylesterase inhibitor complex (2017), J. Biol. Chem., 292, 21538-21547 .
[Zhang 2018] Zhang, Z.; Dong, J.; Zhang, D.; Wang, J.; Qin, X.; Liu, B.; Xu, X.; Zhang, W.; Zhang, Y. Expression and characterization of a pectin methylesterase from Aspergillus niger ZJ5 and its application in fruit processing (2018), J. Biosci. Bioeng., 126, 690-696 .
[Guenin 2017] Guenin, S.; Hardouin, J.; Paynel, F.; Mueller, K.; Mongelard, G.; Driouich, A.; Lerouge, P.; Kermode, A.R.; Lehner, A.; Mollet, J.C.; Pelloux, J.; Gutierrez, L.; Mareck, A. AtPME3, a ubiquitous cell wall pectin methylesterase of Arabidopsis thaliana, alters the metabolism of cruciferin seed storage proteins during post-germinative growth of seedlings (2017), J. Exp. Bot., 68, 1083-1095 .
[Kotnala 2018] Kotnala, B.; N, S.M.; Vasu, P. Purification and characterization of a salt-dependent pectin methylesterase from Carica papaya fruit mesocarp-exocarp tissue (2018), J. Food Sci., 83, 2062-2070 .
[Uenal 2015] Uenal, M.U.e.; Sener, A. Extraction and characterization of pectin methylesterase from Alyanak apricot (Prunus armeniaca L) (2015), J. Food Sci. Technol., 52, 1194-1199 .
[Jeong 2015] Jeong, H.Y.; Nguyen, H.P.; Lee, C. Genome-wide identification and expression analysis of rice pectin methylesterases implication of functional roles of pectin modification in rice physiology (2015), J. Plant Physiol., 183, 23-29 .
[Nguyen 2017] Nguyen, H.P.; Jeong, H.Y.; Jeon, S.H.; Kim, D.; Lee, C. Rice pectin methylesterase inhibitor28 (OsPMEI28) encodes a functional PMEI and its overexpression results in a dwarf phenotype through increased pectin methylesterification levels (2017), J. Plant Physiol., 208, 17-25 .
[Rajulapati 2017] Rajulapati, V.; Goyal, A. Molecular cloning, expression and characterization of pectin methylesterase (CtPME) from Clostridium thermocellum (2017), Mol. Biotechnol., 59, 128-140 .
[Levesque-Tremblay 2015] Levesque-Tremblay, G.; Mueller, K.; Mansfield, S.D.; Haughn, G.W. Highly methyl esterified seeds is a pectin methyl esterase involved in embryo development (2015), Plant Physiol., 167, 725-737 .
[Jeong 2018] Jeong, H.Y.; Nguyen, H.P.; Eom, S.H.; Lee, C. Integrative analysis of pectin methylesterase (PME) and PME inhibitors in tomato (Solanum lycopersicum) identification, tissue-specific expression, and biochemical characterization (2018), Plant Physiol. Biochem., 132, 557-565 .
[Wu 2017] Wu, H.C.; Huang, Y.C.; Stracovsky, L.; Jinn, T.L. Pectin methylesterase is required for guard cell function in response to heat (2017), Plant Signal. Behav., 12, e1338227 .
[Tayi 2016] Tayi, L.; Maku, R.V.; Patel, H.K.; Sonti, R.V. Identification of pectin degrading enzymes secreted by Xanthomonas oryzae pv. oryzae and determination of their role in virulence on rice (2016), PLoS ONE, 11, e0166396 .